Organism: Homo sapiens
Source: UniProt keyword, keyword

Members (20325):
1.  CXorf49B, 113, 2, A1BG, A1CF, A1L4Q6, A2M, A2ML1, A3GALT2, A4D1N5, A4GALT, A4GNT, A6NDN8, A6NDX4, A6NHS1, A6NJR5, A6NL46, A6NNC1, A8MT66, A8MTW9, A8MU10, A8MUA0, A8MUI8, A8MUN3, A8MUU9, A8MV72, A8MVJ9, A8MVM7, A8MWL6, A8MWP4, A8MX80, A8MZ25, AAAS, AACS, AADAC, AADACL2, AADACL3, AADACL4, AADAT, AAGAB, AAK1, AAMDC, AAMP, AANAT, AAR2, AARD, AARS1, AARS2, AARSD1, AASDH
2. AASDHPPT, AASS, AATF, AATK, ABAT, ABCA1, ABCA10, ABCA12, ABCA13, ABCA2, ABCA3, ABCA4, ABCA5, ABCA6, ABCA7, ABCA8, ABCA9, ABCB1, ABCB10, ABCB11, ABCB4, ABCB5, ABCB6, ABCB7, ABCB8, ABCB9, ABCC1, ABCC10, ABCC11, ABCC12, ABCC2, ABCC3, ABCC4, ABCC5, ABCC6, ABCC8, ABCC9, ABCD1, ABCD2, ABCD3, ABCD4, ABCE1, ABCF1, ABCF2, ABCF3, ABCG1, ABCG2, ABCG4, ABCG5, ABCG8
3. ABHD1, ABHD10, ABHD11, ABHD12, ABHD12B, ABHD13, ABHD14A, ABHD14B, ABHD15, ABHD16A, ABHD16B, ABHD17A, ABHD17B, ABHD17C, ABHD18, ABHD2, ABHD3, ABHD4, ABHD5, ABHD6, ABHD8, ABI1, ABI2, ABI3, ABI3BP, ABITRAM, ABL1, ABL2, ABLIM1, ABLIM2, ABLIM3, ABO, ABR, ABRA, ABRACL, ABRAXAS1, ABRAXAS2, ABT1, ABTB1, ABTB2, ABTB3, ACAA1, ACAA2, ACACA, ACACB, ACAD10, ACAD11, ACAD8, ACAD9, ACADL
4. ACADM, ACADS, ACADSB, ACADVL, ACAN, ACAP1, ACAP2, ACAP3, ACAT1, ACAT2, ACBD3, ACBD4, ACBD5, ACBD6, ACBD7, ACCS, ACCSL, ACD, ACE, ACE2, ACER1, ACER2, ACER3, ACHE, ACIN1, ACKR1, ACKR2, ACKR3, ACKR4, ACLY, ACMSD, ACO1, ACO2, ACOD1, ACOT1, ACOT11, ACOT12, ACOT13, ACOT2, ACOT4, ACOT6, ACOT7, ACOT7L, ACOT8, ACOT9, ACOX1, ACOX2, ACOX3, ACOXL, ACP1
5. ACP2, ACP3, ACP4, ACP5, ACP6, ACP7, ACR, ACRBP, ACRV1, ACSBG1, ACSBG2, ACSF2, ACSF3, ACSL1, ACSL3, ACSL4, ACSL5, ACSL6, ACSM1, ACSM2A, ACSM2B, ACSM3, ACSM4, ACSM5, ACSM6, ACSS1, ACSS2, ACSS3, ACTA1, ACTA2, ACTB, ACTBL2, ACTC1, ACTG1, ACTG2, ACTL10, ACTL6A, ACTL6B, ACTL7A, ACTL7B, ACTL8, ACTL9, ACTMAP, ACTN1, ACTN2, ACTN3, ACTN4, ACTR10, ACTR1A, ACTR1B
6. ACTR2, ACTR3, ACTR3B, ACTR3C, ACTR5, ACTR6, ACTR8, ACTRT1, ACTRT2, ACTRT3, ACVR1, ACVR1B, ACVR1C, ACVR2A, ACVR2B, ACVRL1, ACY1, ACY3, ACYP1, ACYP2, ADA, ADA2, ADAD1, ADAD2, ADAM10, ADAM11, ADAM12, ADAM15, ADAM17, ADAM18, ADAM19, ADAM2, ADAM20, ADAM21, ADAM22, ADAM23, ADAM28, ADAM29, ADAM30, ADAM32, ADAM33, ADAM5, ADAM7, ADAM8, ADAM9, ADAMDEC1, ADAMTS1, ADAMTS10, ADAMTS12, ADAMTS13
7. ADAMTS14, ADAMTS15, ADAMTS16, ADAMTS17, ADAMTS18, ADAMTS19, ADAMTS2, ADAMTS20, ADAMTS3, ADAMTS4, ADAMTS5, ADAMTS6, ADAMTS7, ADAMTS8, ADAMTS9, ADAMTSL1, ADAMTSL2, ADAMTSL3, ADAMTSL4, ADAMTSL4-AS1, ADAMTSL5, ADAP1, ADAP2, ADAR, ADARB1, ADARB2, ADARB2-AS1, ADAT1, ADAT2, ADAT3, ADCK1, ADCK2, ADCK5, ADCY1, ADCY10, ADCY2, ADCY3, ADCY4, ADCY5, ADCY6, ADCY7, ADCY8, ADCY9, ADCYAP1, ADCYAP1R1, ADD1, ADD2, ADD3, ADGB, ADGRA1
8. ADGRA2, ADGRA3, ADGRB1, ADGRB2, ADGRB3, ADGRD1, ADGRD2, ADGRE1, ADGRE2, ADGRE3, ADGRE4P, ADGRE5, ADGRF1, ADGRF2P, ADGRF3, ADGRF4, ADGRF5, ADGRG1, ADGRG2, ADGRG3, ADGRG4, ADGRG5, ADGRG6, ADGRG7, ADGRL1, ADGRL2, ADGRL3, ADGRL4, ADGRV1, ADH1A, ADH1B, ADH1C, ADH4, ADH5, ADH6, ADH7, ADHFE1, ADI1, ADIG, ADIPOQ, ADIPOR1, ADIPOR2, ADIRF, ADISSP, ADK, ADM, ADM2, ADM5, ADNP, ADNP2
9. ADO, ADORA1, ADORA2A, ADORA2A-AS1, ADORA2B, ADORA3, ADPGK, ADPRH, ADPRHL1, ADPRM, ADPRS, ADRA1A, ADRA1B, ADRA1D, ADRA2A, ADRA2B, ADRA2C, ADRB1, ADRB2, ADRB3, ADRM1, ADSL, ADSS1, ADSS2, ADTRP, AEBP1, AEBP2, AEN, AFAP1, AFAP1L1, AFAP1L2, AFDN, AFF1, AFF2, AFF3, AFF4, AFG1L, AFG2A, AFG2B, AFG3L2, AFM, AFMID, AFP, AFTPH, AGA, AGAP1, AGAP11, AGAP2, AGAP3, AGAP4
10. AGAP5, AGAP6, AGAP7P, AGAP9, AGBL1, AGBL2, AGBL3, AGBL4, AGBL5, AGER, AGFG1, AGFG2, AGGF1, AGK, AGL, AGMAT, AGMO, AGO1, AGO2, AGO3, AGO4, AGPAT1, AGPAT2, AGPAT3, AGPAT4, AGPAT4-IT1, AGPAT5, AGPS, AGR2, AGR3, AGRN, AGRP, AGT, AGTPBP1, AGTR1, AGTR2, AGTRAP, AGXT, AGXT2, AHCTF1, AHCY, AHCYL1, AHCYL2, AHDC1, AHI1, AHI1-DT, AHNAK, AHNAK2, AHR, AHRR
11. AHSA1, AHSA2P, AHSG, AHSP, AICDA, AIDA, AIF1, AIF1L, AIFM1, AIFM2, AIFM3, AIG1, AIM2, AIMP1, AIMP2, AIP, AIPL1, AIRE, AIRIM, AJAP1, AJM1, AJUBA, AK1, AK2, AK3, AK4, AK5, AK6, AK7, AK8, AK9, AKAIN1, AKAP1, AKAP10, AKAP11, AKAP12, AKAP13, AKAP14, AKAP17A, AKAP3, AKAP4, AKAP5, AKAP6, AKAP7, AKAP8, AKAP8L, AKAP9, AKIP1, AKIRIN1, AKIRIN2
12. AKNA, AKNAD1, AKR1A1, AKR1B1, AKR1B10, AKR1B15, AKR1C1, AKR1C2, AKR1C3, AKR1C4, AKR1C8, AKR1D1, AKR1E2, AKR7A2, AKR7A3, AKR7L, AKT1, AKT1S1, AKT2, AKT3, AKTIP, ALAD, ALAS1, ALAS2, ALB, ALCAM, ALDH16A1, ALDH18A1, ALDH1A1, ALDH1A2, ALDH1A3, ALDH1B1, ALDH1L1, ALDH1L2, ALDH2, ALDH3A1, ALDH3A2, ALDH3B1, ALDH3B2, ALDH4A1, ALDH5A1, ALDH6A1, ALDH7A1, ALDH8A1, ALDH9A1, ALDOA, ALDOB, ALDOC, ALG1, ALG10
13. ALG10B, ALG11, ALG12, ALG13, ALG14, ALG1L2, ALG2, ALG3, ALG5, ALG6, ALG8, ALG9, ALK, ALKAL1, ALKAL2, ALKBH1, ALKBH2, ALKBH3, ALKBH4, ALKBH5, ALKBH6, ALKBH7, ALKBH8, ALLC, ALMS1, ALOX12, ALOX12B, ALOX15, ALOX15B, ALOX5, ALOX5AP, ALOXE3, ALPG, ALPI, ALPK1, ALPK2, ALPK3, ALPL, ALPP, ALS2, ALS2CL, ALX1, ALX3, ALX4, ALYREF, AMACR, AMBN, AMBP, AMBRA1, AMD1
14. AMDHD1, AMDHD2, AMELX, AMELY, AMER1, AMER2, AMER3, AMFR, AMH, AMHR2, AMIGO1, AMIGO2, AMIGO3, AMMECR1, AMMECR1L, AMN, AMN1, AMOT, AMOTL1, AMOTL2, AMPD1, AMPD2, AMPD3, AMPH, AMT, AMTN, AMY1A, AMY1B, AMY1C, AMY2A, AMY2B, AMZ1, AMZ2, ANAPC1, ANAPC10, ANAPC11, ANAPC13, ANAPC15, ANAPC16, ANAPC2, ANAPC4, ANAPC5, ANAPC7, ANG, ANGEL1, ANGEL2, ANGPT1, ANGPT2, ANGPT4, ANGPTL1
15. ANGPTL2, ANGPTL3, ANGPTL4, ANGPTL5, ANGPTL6, ANGPTL7, ANGPTL8, ANHX, ANK1, ANK2, ANK3, ANKAR, ANKDD1A, ANKDD1B, ANKEF1, ANKFN1, ANKFY1, ANKH, ANKHD1, ANKIB1, ANKK1, ANKLE1, ANKLE2, ANKMY1, ANKMY2, ANKRA2, ANKRD1, ANKRD10, ANKRD11, ANKRD12, ANKRD13A, ANKRD13B, ANKRD13C, ANKRD13C-DT, ANKRD13D, ANKRD16, ANKRD17, ANKRD18A, ANKRD18B, ANKRD19P, ANKRD2, ANKRD20A1, ANKRD20A12P, ANKRD20A2P, ANKRD20A3P, ANKRD20A4P, ANKRD20A5P, ANKRD20A8P, ANKRD22, ANKRD23
16. ANKRD24, ANKRD26, ANKRD26P1, ANKRD27, ANKRD28, ANKRD29, ANKRD30A, ANKRD30B, ANKRD30BL, ANKRD31, ANKRD33, ANKRD33B, ANKRD34A, ANKRD34B, ANKRD34C, ANKRD35, ANKRD36, ANKRD36B, ANKRD36BP1, ANKRD36C, ANKRD37, ANKRD39, ANKRD40, ANKRD40CL, ANKRD42, ANKRD44, ANKRD45, ANKRD46, ANKRD49, ANKRD50, ANKRD52, ANKRD53, ANKRD54, ANKRD55, ANKRD6, ANKRD60, ANKRD61, ANKRD62, ANKRD63, ANKRD65, ANKRD66, ANKRD7, ANKRD9, ANKS1A, ANKS1B, ANKS3, ANKS4B, ANKS6, ANKUB1, ANKZF1
17. ANLN, ANO1, ANO10, ANO2, ANO3, ANO4, ANO5, ANO6, ANO7, ANO8, ANO9, ANOS1, ANP32A, ANP32B, ANP32CP, ANP32D, ANP32E, ANPEP, ANTKMT, ANTXR1, ANTXR2, ANTXRL, ANXA1, ANXA10, ANXA11, ANXA13, ANXA2, ANXA2P2, ANXA2R, ANXA3, ANXA4, ANXA5, ANXA6, ANXA7, ANXA8, ANXA8L1, ANXA9, AOAH, AOC1, AOC2, AOC3, AOPEP, AOX1, AP1AR, AP1B1, AP1G1, AP1G2, AP1M1, AP1M2, AP1S1
18. AP1S2, AP1S3, AP2A1, AP2A2, AP2B1, AP2M1, AP2S1, AP3B1, AP3B2, AP3D1, AP3M1, AP3M2, AP3S1, AP3S2, AP4B1, AP4E1, AP4M1, AP4S1, AP5B1, AP5M1, AP5S1, AP5Z1, APAF1, APBA1, APBA2, APBA3, APBB1, APBB1IP, APBB2, APBB3, APC, APC2, APCDD1, APCDD1L, APCS, APEH, APELA, APEX1, APEX2, APH1A, APH1B, API5, APIP, APLF, APLN, APLNR, APLP1, APLP2, APMAP, APOA1
19. APOA2, APOA4, APOA5, APOB, APOBEC1, APOBEC2, APOBEC3A, APOBEC3B, APOBEC3C, APOBEC3D, APOBEC3F, APOBEC3G, APOBEC3H, APOBEC4, APOBR, APOC1, APOC2, APOC3, APOC4, APOD, APOE, APOF, APOH, APOL1, APOL2, APOL3, APOL4, APOL5, APOL6, APOLD1, APOM, APOO, APOOL, APP, APPBP2, APPL1, APPL2, APRG1, APRT, APTX, AQP1, AQP10, AQP11, AQP12A, AQP12B, AQP2, AQP3, AQP4, AQP5, AQP5-AS1
20. AQP6, AQP7, AQP7B, AQP8, AQP9, AQR, AR, ARAF, ARAP1, ARAP2, ARAP3, ARB2A, ARB2BP, ARC, ARCN1, AREG, AREL1, ARF1, ARF3, ARF4, ARF5, ARF6, ARFGAP1, ARFGAP2, ARFGAP3, ARFGEF1, ARFGEF2, ARFGEF3, ARFIP1, ARFIP2, ARFRP1, ARG1, ARG2, ARGFX, ARGLU1, ARHGAP1, ARHGAP10, ARHGAP11A, ARHGAP11B, ARHGAP12, ARHGAP15, ARHGAP17, ARHGAP18, ARHGAP19, ARHGAP20, ARHGAP21, ARHGAP22, ARHGAP23, ARHGAP24, ARHGAP25
21. ARHGAP26, ARHGAP27, ARHGAP28, ARHGAP29, ARHGAP30, ARHGAP31, ARHGAP32, ARHGAP33, ARHGAP35, ARHGAP36, ARHGAP39, ARHGAP4, ARHGAP40, ARHGAP42, ARHGAP44, ARHGAP45, ARHGAP5, ARHGAP5-AS1, ARHGAP6, ARHGAP8, ARHGAP9, ARHGDIA, ARHGDIB, ARHGDIG, ARHGEF1, ARHGEF10, ARHGEF10L, ARHGEF11, ARHGEF12, ARHGEF15, ARHGEF16, ARHGEF17, ARHGEF18, ARHGEF19, ARHGEF2, ARHGEF25, ARHGEF26, ARHGEF28, ARHGEF3, ARHGEF33, ARHGEF35, ARHGEF37, ARHGEF38, ARHGEF39, ARHGEF4, ARHGEF40, ARHGEF5, ARHGEF6, ARHGEF7, ARHGEF9
22. ARID1A, ARID1B, ARID2, ARID3A, ARID3B, ARID3C, ARID4A, ARID4B, ARID5A, ARID5B, ARIH1, ARIH2, ARIH2OS, ARK2C, ARK2N, ARL1, ARL10, ARL11, ARL13A, ARL13B, ARL14, ARL14EP, ARL14EPL, ARL15, ARL16, ARL17A, ARL2, ARL2BP, ARL3, ARL4A, ARL4C, ARL4D, ARL5A, ARL5B, ARL5C, ARL6, ARL6IP1, ARL6IP4, ARL6IP5, ARL6IP6, ARL8A, ARL8B, ARL9, ARLN, ARMC1, ARMC10, ARMC12, ARMC2, ARMC3, ARMC5
23. ARMC6, ARMC7, ARMC8, ARMC9, ARMCX1, ARMCX2, ARMCX3, ARMCX4, ARMCX5, ARMCX6, ARMH1, ARMH2, ARMH3, ARMH4, ARMS2, ARMT1, ARNT, ARNT2, ARPC1A, ARPC1B, ARPC2, ARPC3, ARPC4, ARPC5, ARPC5L, ARPIN, ARPP19, ARPP21, ARR3, ARRB1, ARRB2, ARRDC1, ARRDC1-AS1, ARRDC2, ARRDC3, ARRDC4, ARRDC5, ARSA, ARSB, ARSD, ARSF, ARSG, ARSH, ARSI, ARSJ, ARSK, ARSL, ART1, ART3, ART4
24. ART5, ARTN, ARV1, ARVCF, ARX, AS3MT, ASAH1, ASAH2, ASAH2B, ASAP1, ASAP2, ASAP3, ASB1, ASB10, ASB11, ASB12, ASB13, ASB14, ASB15, ASB16, ASB16-AS1, ASB17, ASB18, ASB2, ASB3, ASB4, ASB5, ASB6, ASB7, ASB8, ASB9, ASCC1, ASCC2, ASCC3, ASCL1, ASCL2, ASCL3, ASCL4, ASCL5, ASDURF, ASF1A, ASF1B, ASGR1, ASGR2, ASH1L, ASH2L, ASIC1, ASIC2, ASIC3, ASIC4
25. ASIC5, ASIP, ASL, ASMT, ASMTL, ASNS, ASNSD1, ASPA, ASPDH, ASPG, ASPH, ASPHD1, ASPHD2, ASPM, ASPN, ASPRV1, ASPSCR1, ASRGL1, ASS1, ASTE1, ASTL, ASTN1, ASTN2, ASXL1, ASXL2, ASXL3, ASZ1, ATAD1, ATAD2, ATAD2B, ATAD3A, ATAD3B, ATAD3C, ATAD5, ATAT1, ATCAY, ATE1, ATF1, ATF2, ATF3, ATF4, ATF5, ATF6, ATF6B, ATF7, ATF7IP, ATF7IP2, ATG10, ATG101, ATG12
26. ATG13, ATG14, ATG16L1, ATG16L2, ATG2A, ATG2B, ATG3, ATG4A, ATG4B, ATG4C, ATG4D, ATG5, ATG7, ATG9A, ATG9B, ATIC, ATL1, ATL2, ATL3, ATM, ATMIN, ATN1, ATOH1, ATOH7, ATOH8, ATOSA, ATOSB, ATOX1, ATP10A, ATP10B, ATP10D, ATP11A, ATP11AUN, ATP11B, ATP11C, ATP12A, ATP13A1, ATP13A2, ATP13A3, ATP13A4, ATP13A5, ATP1A1, ATP1A1-AS1, ATP1A2, ATP1A3, ATP1A4, ATP1B1, ATP1B2, ATP1B3, ATP1B4
27. ATP23, ATP2A1, ATP2A2, ATP2A3, ATP2B1, ATP2B2, ATP2B3, ATP2B4, ATP2C1, ATP2C2, ATP4A, ATP4B, ATP5F1A, ATP5F1B, ATP5F1C, ATP5F1D, ATP5F1E, ATP5F1EP2, ATP5IF1, ATP5MC1, ATP5MC2, ATP5MC3, ATP5ME, ATP5MF, ATP5MG, ATP5MGL, ATP5MJ, ATP5MK, ATP5PB, ATP5PD, ATP5PF, ATP5PO, ATP6AP1, ATP6AP1L, ATP6AP2, ATP6V0A1, ATP6V0A2, ATP6V0A4, ATP6V0B, ATP6V0C, ATP6V0D1, ATP6V0D2, ATP6V0E1, ATP6V0E2, ATP6V1A, ATP6V1B1, ATP6V1B2, ATP6V1C1, ATP6V1C2, ATP6V1D
28. ATP6V1E1, ATP6V1E2, ATP6V1F, ATP6V1G1, ATP6V1G2, ATP6V1G3, ATP6V1H, ATP7A, ATP7B, ATP8A1, ATP8A2, ATP8B1, ATP8B2, ATP8B3, ATP8B4, ATP9A, ATP9B, ATPAF1, ATPAF2, ATPSCKMT, ATR, ATRAID, ATRIP, ATRN, ATRNL1, ATRX, ATXN1, ATXN10, ATXN1L, ATXN2, ATXN2L, ATXN3, ATXN3L, ATXN7, ATXN7L1, ATXN7L2, ATXN7L3, ATXN7L3B, ATXN8, ATXN8OS, AUH, AUNIP, AUP1, AURKA, AURKAIP1, AURKB, AURKC, AUTS2, AVEN, AVIL
29. AVL9, AVP, AVPI1, AVPR1A, AVPR1B, AVPR2, AWAT1, AWAT2, AXDND1, AXIN1, AXIN2, AXL, AZGP1, AZI2, AZIN1, AZIN2, AZU1, B2M, B3GALNT1, B3GALNT2, B3GALT1, B3GALT2, B3GALT4, B3GALT5, B3GALT5-AS1, B3GALT6, B3GALT9, B3GAT1, B3GAT2, B3GAT3, B3GLCT, B3GNT2, B3GNT3, B3GNT4, B3GNT5, B3GNT6, B3GNT7, B3GNT8, B3GNT9, B3GNTL1, B4GALNT1, B4GALNT2, B4GALNT3, B4GALNT4, B4GALT1, B4GALT2, B4GALT3, B4GALT4, B4GALT5, B4GALT6
30. B4GALT7, B4GAT1, B9D1, B9D2, BAALC, BAALC-AS2, BAAT, BABAM1, BABAM2, BACC1, BACE1, BACE2, BACH1, BACH2, BAD, BAG1, BAG2, BAG3, BAG4, BAG5, BAG6, BAGE, BAGE2, BAGE3, BAGE4, BAGE5, BAHCC1, BAHD1, BAIAP2, BAIAP2L1, BAIAP2L2, BAIAP3, BAK1, BAMBI, BANF1, BANF2, BANK1, BANP, BAP1, BARD1, BARGIN, BARHL1, BARHL2, BARX1, BARX2, BASP1, BATF, BATF2, BATF3, BAX
31. BAZ1A, BAZ1B, BAZ2A, BAZ2B, BBC3, BBIP1, BBLN, BBOF1, BBOX1, BBS1, BBS10, BBS12, BBS2, BBS4, BBS5, BBS7, BBS9, BBX, BCAM, BCAN, BCAP29, BCAP31, BCAR1, BCAR3, BCAS1, BCAS2, BCAS3, BCAS4, BCAT1, BCAT2, BCCIP, BCDIN3D, BCE1, BCHE, BCKDHA, BCKDHB, BCKDK, BCL10, BCL11A, BCL11B, BCL2, BCL2A1, BCL2L1, BCL2L10, BCL2L11, BCL2L12, BCL2L13, BCL2L14, BCL2L15, BCL2L2
32. BCL3, BCL6, BCL6B, BCL7A, BCL7B, BCL7C, BCL9, BCL9L, BCLAF1, BCLAF3, BCO1, BCO2, BCOR, BCORL1, BCORP1, BCR, BCS1L, BDH1, BDH2, BDKRB1, BDKRB2, BDNF, BDP1, BEAN1, BECN1, BECN2, BEGAIN, BEND2, BEND3, BEND4, BEND5, BEND6, BEND7, BEST1, BEST2, BEST3, BEST4, BET1, BET1L, BEX1, BEX2, BEX3, BEX4, BEX5, BFAR, BFSP1, BFSP2, BGLAP, BGN, BHLHA15
33. BHLHA9, BHLHE22, BHLHE23, BHLHE40, BHLHE41, BHMT, BHMT2, BICC1, BICD1, BICD2, BICDL1, BICDL2, BICRA, BICRAL, BID, BIK, BIN1, BIN2, BIN3, BIRC2, BIRC3, BIRC5, BIRC6, BIRC7, BIRC8, BIVM, BLACE, BLCAP, BLID, BLK, BLM, BLMH, BLNK, BLOC1S1, BLOC1S2, BLOC1S3, BLOC1S4, BLOC1S5, BLOC1S6, BLTP1, BLTP2, BLTP3A, BLTP3B, BLVRA, BLVRB, BLZF1, BMAL1, BMAL2, BMERB1, BMF
34. BMI1, BMP1, BMP10, BMP15, BMP2, BMP2K, BMP2KL, BMP3, BMP4, BMP5, BMP6, BMP7, BMP8A, BMP8B, BMPER, BMPR1A, BMPR1B, BMPR2, BMS1, BMX, BNC1, BNC2, BNIP1, BNIP2, BNIP3, BNIP3L, BNIP5, BNIPL, BOC, BOD1, BOD1L1, BOD1L2, BOK, BOLA1, BOLA2, BOLA3, BOLL, BOP1, BORA, BORCS5, BORCS6, BORCS7, BORCS8, BPESC1, BPGM, BPHL, BPI, BPIFA1, BPIFA2, BPIFA3
35. BPIFA4P, BPIFB1, BPIFB2, BPIFB3, BPIFB4, BPIFB6, BPIFC, BPNT1, BPNT2, BPTF, BPY2, BRAF, BRAP, BRAT1, BRCA1, BRCA2, BRCC3, BRD1, BRD10, BRD2, BRD3, BRD3OS, BRD4, BRD7, BRD8, BRD9, BRDT, BRF1, BRF2, BRI3, BRI3BP, BRICD5, BRINP1, BRINP2, BRINP3, BRIP1, BRIX1, BRK1, BRME1, BRMS1, BRMS1L, BROX, BRPF1, BRPF3, BRS3, BRSK1, BRSK2, BRWD1, BRWD3, BSCL2
36. BSDC1, BSG, BSN, BSND, BSPH1, BSPRY, BST1, BST2, BSX, BTAF1, BTBD1, BTBD10, BTBD16, BTBD17, BTBD18, BTBD19, BTBD2, BTBD3, BTBD6, BTBD7, BTBD8, BTBD9, BTC, BTD, BTF3, BTF3L4, BTG1, BTG2, BTG3, BTG4, BTK, BTLA, BTN1A1, BTN2A1, BTN2A2, BTN2A3P, BTN3A1, BTN3A2, BTN3A3, BTNL10P, BTNL2, BTNL3, BTNL8, BTNL9, BTRC, BUB1, BUB1B, BUB3, BUD13, BUD23
37. BUD31, BYSL, BZW1, BZW2, C0HM83, C10orf105, C10orf120, C10orf126, C10orf143, C10orf53, C10orf55, C10orf62, C10orf67, C10orf90, C10orf95, C11orf16, C11orf21, C11orf24, C11orf40, C11orf42, C11orf52, C11orf54, C11orf68, C11orf71, C11orf86, C11orf87, C11orf91, C11orf96, C11orf97, C11orf98, C12orf42, C12orf50, C12orf54, C12orf56, C12orf57, C12orf60, C12orf71, C12orf76, C13orf42, C13orf46, C14orf119, C14orf132, C14orf93, C15orf32, C15orf39, C15orf40, C15orf61, C15orf62, C16orf46, C16orf54
38. C16orf74, C16orf78, C16orf82, C16orf86, C16orf87, C16orf89, C16orf90, C16orf95, C16orf96, C17orf100, C17orf107, C17orf113, C17orf114, C17orf50, C17orf58, C17orf67, C17orf75, C17orf78, C17orf99, C18orf15, C18orf21, C18orf32, C18orf63, C19orf12, C19orf18, C19orf25, C19orf44, C19orf47, C19orf53, C19orf67, C19orf73, C19orf81, C19orf84, C19orf85, C1D, C1GALT1, C1GALT1C1, C1GALT1C1L, C1QA, C1QB, C1QBP, C1QC, C1QL1, C1QL2, C1QL3, C1QL4, C1QTNF1, C1QTNF12, C1QTNF2, C1QTNF3
39. C1QTNF4, C1QTNF5, C1QTNF6, C1QTNF7, C1QTNF8, C1QTNF9, C1QTNF9B, C1R, C1RL, C1S, C1orf105, C1orf115, C1orf122, C1orf140, C1orf141, C1orf159, C1orf162, C1orf167, C1orf174, C1orf185, C1orf198, C1orf202, C1orf21, C1orf210, C1orf216, C1orf220, C1orf226, C1orf232, C1orf43, C1orf50, C1orf52, C1orf53, C1orf54, C1orf74, C1orf87, C1orf94, C2, C20orf141, C20orf144, C20orf173, C20orf202, C20orf203, C20orf204, C20orf96, C21orf140, C21orf58, C22orf15, C22orf23, C22orf31, C22orf39
40. C22orf42, C2CD2, C2CD2L, C2CD3, C2CD4A, C2CD4B, C2CD4C, C2CD4D, C2CD5, C2CD6, C2orf15, C2orf42, C2orf48, C2orf49, C2orf66, C2orf68, C2orf69, C2orf72, C2orf74, C2orf76, C2orf78, C2orf80, C2orf81, C2orf88, C2orf92, C3, C3AR1, C3P1, C3orf18, C3orf20, C3orf22, C3orf33, C3orf36, C3orf38, C3orf49, C3orf62, C3orf70, C3orf80, C3orf85, C4A, C4B, C4BPA, C4BPB, C4orf17, C4orf33, C4orf36, C4orf46, C4orf50, C4orf51, C4orf54
41. C5, C5AR1, C5AR2, C5orf22, C5orf24, C5orf34, C5orf46, C5orf47, C5orf52, C5orf58, C5orf63, C5orf67, C6, C6orf118, C6orf120, C6orf132, C6orf136, C6orf141, C6orf15, C6orf163, C6orf47, C6orf50, C6orf52, C6orf62, C6orf89, C7, C7orf25, C7orf33, C7orf57, C7orf78, C8A, C8B, C8G, C8orf17, C8orf33, C8orf34, C8orf44, C8orf48, C8orf58, C8orf74, C8orf76, C8orf82, C8orf88, C8orf89, C8orf90, C9, C9JQL5, C9orf152, C9orf153, C9orf163
42. C9orf40, C9orf43, C9orf50, C9orf57, C9orf72, C9orf78, C9orf85, CA1, CA10, CA11, CA12, CA13, CA14, CA2, CA3, CA4, CA5A, CA5B, CA5BP1, CA6, CA7, CA8, CA9, CAAP1, CAB39, CAB39L, CABCOCO1, CABIN1, CABLES1, CABLES2, CABP1, CABP2, CABP4, CABP5, CABP7, CABS1, CABYR, CACFD1, CACHD1, CACNA1A, CACNA1B, CACNA1C, CACNA1D, CACNA1E, CACNA1F, CACNA1G, CACNA1H, CACNA1I, CACNA1S, CACNA2D1
43. CACNA2D2, CACNA2D3, CACNA2D4, CACNB1, CACNB2, CACNB3, CACNB4, CACNG1, CACNG2, CACNG3, CACNG4, CACNG5, CACNG6, CACNG7, CACNG8, CACTIN, CACTIN-AS1, CACUL1, CACYBP, CAD, CADM1, CADM2, CADM3, CADM4, CADPS, CADPS2, CAGE1, CALB1, CALB2, CALCA, CALCB, CALCOCO1, CALCOCO2, CALCR, CALCRL, CALD1, CALHM1, CALHM2, CALHM3, CALHM4, CALHM5, CALHM6, CALM1, CALM2, CALM3, CALML3, CALML4, CALML5, CALML6, CALN1
44. CALR, CALR3, CALU, CALY, CAMK1, CAMK1D, CAMK1G, CAMK2A, CAMK2B, CAMK2D, CAMK2G, CAMK2N1, CAMK2N2, CAMK4, CAMKK1, CAMKK2, CAMKMT, CAMKV, CAMLG, CAMP, CAMSAP1, CAMSAP2, CAMSAP3, CAMTA1, CAMTA2, CAND1, CAND2, CANT1, CANX, CAP1, CAP2, CAPG, CAPN1, CAPN10, CAPN11, CAPN12, CAPN13, CAPN14, CAPN15, CAPN2, CAPN3, CAPN5, CAPN6, CAPN7, CAPN8, CAPN9, CAPNS1, CAPNS2, CAPRIN1, CAPRIN2
45. CAPS, CAPS2, CAPSL, CAPZA1, CAPZA2, CAPZA3, CAPZB, CARD10, CARD11, CARD14, CARD16, CARD17P, CARD18, CARD19, CARD6, CARD8, CARD9, CARF, CARHSP1, CARM1, CARMIL1, CARMIL2, CARMIL3, CARNMT1, CARNS1, CARS1, CARS2, CARTPT, CASC2, CASC3, CASD1, CASK, CASKIN1, CASKIN2, CASP1, CASP10, CASP12, CASP14, CASP2, CASP3, CASP4, CASP5, CASP6, CASP7, CASP8, CASP8AP2, CASP9, CASQ1, CASQ2, CASR
46. CASS4, CAST, CASTOR1, CASTOR2, CASTOR3P, CASZ1, CAT, CATIP, CATR1, CATSPER1, CATSPER2, CATSPER3, CATSPER4, CATSPERB, CATSPERD, CATSPERE, CATSPERG, CATSPERZ, CAV1, CAV2, CAV3, CAVIN1, CAVIN2, CAVIN3, CAVIN4, CBARP, CBFA2T2, CBFA2T3, CBFB, CBL, CBLB, CBLC, CBLIF, CBLL1, CBLL2, CBLN1, CBLN2, CBLN3, CBLN4, CBR1, CBR3, CBR4, CBS, CBX1, CBX2, CBX3, CBX4, CBX5, CBX6, CBX7
47. CBX8, CBY1, CBY2, CBY3, CC2D1A, CC2D1B, CC2D2A, CC2D2B, CCAR1, CCAR2, CCBE1, CCDC102A, CCDC102B, CCDC106, CCDC107, CCDC110, CCDC112, CCDC116, CCDC117, CCDC12, CCDC120, CCDC121, CCDC122, CCDC124, CCDC125, CCDC126, CCDC127, CCDC13, CCDC134, CCDC136, CCDC137, CCDC138, CCDC14, CCDC140, CCDC141, CCDC142, CCDC144A, CCDC144BP, CCDC144CP, CCDC144NL, CCDC146, CCDC148, CCDC149, CCDC15, CCDC150, CCDC152, CCDC154, CCDC157, CCDC158, CCDC159
48. CCDC160, CCDC163, CCDC166, CCDC167, CCDC168, CCDC169, CCDC17, CCDC170, CCDC171, CCDC172, CCDC174, CCDC175, CCDC177, CCDC178, CCDC179, CCDC18, CCDC180, CCDC181, CCDC182, CCDC183, CCDC184, CCDC185, CCDC186, CCDC187, CCDC188, CCDC190, CCDC191, CCDC192, CCDC194, CCDC195, CCDC196, CCDC197, CCDC198, CCDC200, CCDC201, CCDC22, CCDC24, CCDC25, CCDC27, CCDC28A, CCDC28A-AS1, CCDC28B, CCDC3, CCDC30, CCDC32, CCDC33, CCDC34, CCDC38, CCDC39, CCDC40
49. CCDC42, CCDC43, CCDC47, CCDC50, CCDC51, CCDC54, CCDC57, CCDC59, CCDC6, CCDC60, CCDC61, CCDC62, CCDC63, CCDC65, CCDC66, CCDC68, CCDC69, CCDC7, CCDC70, CCDC71, CCDC71L, CCDC73, CCDC74A, CCDC74B, CCDC77, CCDC78, CCDC8, CCDC80, CCDC81, CCDC82, CCDC83, CCDC85A, CCDC85B, CCDC85C, CCDC86, CCDC87, CCDC88A, CCDC88B, CCDC88C, CCDC89, CCDC9, CCDC90B, CCDC91, CCDC92, CCDC92B, CCDC93, CCDC97, CCDC9B, CCER1, CCER2
50. CCHCR1, CCIN, CCK, CCKAR, CCKBR, CCL1, CCL11, CCL13, CCL14, CCL15, CCL16, CCL17, CCL18, CCL19, CCL2, CCL20, CCL21, CCL22, CCL23, CCL24, CCL25, CCL26, CCL27, CCL28, CCL3, CCL3L1, CCL4, CCL4L1, CCL5, CCL7, CCL8, CCM2, CCM2L, CCN1, CCN2, CCN3, CCN4, CCN5, CCN6, CCNA1, CCNA2, CCNB1, CCNB1IP1, CCNB2, CCNB3, CCNC, CCND1, CCND2, CCND3, CCNDBP1
51. CCNE1, CCNE2, CCNF, CCNG1, CCNG2, CCNH, CCNI, CCNI2, CCNJ, CCNJL, CCNK, CCNL1, CCNL2, CCNO, CCNP, CCNQ, CCNT1, CCNT2, CCNY, CCNYL1, CCNYL1B, CCNYL2, CCNYL3, CCP110, CCPG1, CCR1, CCR10, CCR2, CCR3, CCR4, CCR5, CCR6, CCR7, CCR8, CCR9, CCRL2, CCS, CCSAP, CCSER1, CCSER2, CCT2, CCT3, CCT4, CCT5, CCT6A, CCT6B, CCT7, CCT8, CCT8L1P, CCT8L2
52. CCZ1, CCZ1B, CD101, CD109, CD14, CD151, CD160, CD163, CD163L1, CD164, CD164L2, CD177, CD180, CD19, CD1A, CD1B, CD1C, CD1D, CD1E, CD2, CD200, CD200R1, CD200R1L, CD207, CD209, CD22, CD226, CD24, CD244, CD247, CD248, CD27, CD274, CD276, CD28, CD2AP, CD2BP2, CD300A, CD300C, CD300E, CD300H, CD300LB, CD300LD, CD300LD-AS1, CD300LF, CD300LG, CD302, CD320, CD33, CD34
53. CD36, CD37, CD38, CD3D, CD3E, CD3G, CD4, CD40, CD40LG, CD44, CD46, CD47, CD48, CD5, CD52, CD53, CD55, CD58, CD59, CD5L, CD6, CD63, CD68, CD69, CD7, CD70, CD72, CD74, CD79A, CD79B, CD80, CD81, CD82, CD83, CD84, CD86, CD8A, CD8B, CD8B2, CD9, CD93, CD96, CD99, CD99L2, CDA, CDADC1, CDAN1, CDC123, CDC14A, CDC14B
54. CDC14C, CDC16, CDC20, CDC20B, CDC23, CDC25A, CDC25B, CDC25C, CDC26, CDC27, CDC34, CDC37, CDC37L1, CDC40, CDC42, CDC42BPA, CDC42BPB, CDC42BPG, CDC42EP1, CDC42EP2, CDC42EP3, CDC42EP4, CDC42EP5, CDC42SE1, CDC42SE2, CDC45, CDC5L, CDC6, CDC7, CDC73, CDCA2, CDCA3, CDCA4, CDCA5, CDCA7, CDCA7L, CDCA8, CDCP1, CDCP2, CDH1, CDH10, CDH11, CDH12, CDH13, CDH15, CDH16, CDH17, CDH18, CDH19, CDH2
55. CDH20, CDH22, CDH23, CDH24, CDH26, CDH3, CDH4, CDH5, CDH6, CDH7, CDH8, CDH9, CDHR1, CDHR2, CDHR3, CDHR4, CDHR5, CDIN1, CDIP1, CDIPT, CDIPTOSP, CDK1, CDK10, CDK11A, CDK11B, CDK12, CDK13, CDK14, CDK15, CDK16, CDK17, CDK18, CDK19, CDK2, CDK20, CDK2AP1, CDK2AP2, CDK3, CDK4, CDK5, CDK5R1, CDK5R2, CDK5RAP1, CDK5RAP2, CDK5RAP3, CDK6, CDK7, CDK8, CDK9, CDKAL1
56. CDKL1, CDKL2, CDKL3, CDKL4, CDKL5, CDKN1A, CDKN1B, CDKN1C, CDKN2A, CDKN2A-AS1, CDKN2AIP, CDKN2AIPNL, CDKN2B, CDKN2C, CDKN2D, CDKN3, CDNF, CDO1, CDON, CDPF1, CDR1, CDR2, CDR2L, CDRT15, CDRT15L2, CDRT15P3, CDRT4, CDS1, CDS2, CDSN, CDT1, CDV3, CDX1, CDX2, CDX4, CDY1, CDY2A, CDYL, CDYL2, CEACAM1, CEACAM16, CEACAM18, CEACAM19, CEACAM20, CEACAM21, CEACAM3, CEACAM4, CEACAM5, CEACAM6, CEACAM7
57. CEACAM8, CEBPA, CEBPB, CEBPD, CEBPE, CEBPG, CEBPZ, CEBPZOS, CECR2, CECR9, CEFIP, CEL, CELA1, CELA2A, CELA2B, CELA3A, CELA3B, CELF1, CELF2, CELF2-AS1, CELF3, CELF4, CELF5, CELF6, CELSR1, CELSR2, CELSR3, CEMIP, CEMIP2, CEMP1, CENATAC, CEND1, CENPA, CENPB, CENPBD1P, CENPC, CENPE, CENPF, CENPH, CENPI, CENPK, CENPL, CENPM, CENPN, CENPO, CENPP, CENPQ, CENPS, CENPT, CENPU
58. CENPV, CENPVL1, CENPVL2, CENPVL3, CENPW, CENPX, CEP104, CEP112, CEP120, CEP126, CEP128, CEP131, CEP135, CEP15, CEP152, CEP162, CEP164, CEP170, CEP170B, CEP170P1, CEP19, CEP192, CEP20, CEP250, CEP290, CEP295, CEP295NL, CEP350, CEP41, CEP43, CEP44, CEP55, CEP57, CEP57L1, CEP63, CEP68, CEP70, CEP72, CEP76, CEP78, CEP83, CEP85, CEP85L, CEP89, CEP95, CEP97, CEPT1, CER1, CERCAM, CERK
59. CERKL, CERS1, CERS2, CERS3, CERS4, CERS5, CERS6, CERT1, CES1, CES1P1, CES2, CES3, CES4A, CES5A, CETN1, CETN2, CETN3, CETP, CFAP100, CFAP107, CFAP119, CFAP126, CFAP141, CFAP144, CFAP144P1, CFAP157, CFAP161, CFAP184, CFAP20, CFAP206, CFAP20DC, CFAP210, CFAP221, CFAP251, CFAP263, CFAP276, CFAP298, CFAP299, CFAP300, CFAP337, CFAP36, CFAP410, CFAP418, CFAP43, CFAP44, CFAP45, CFAP46, CFAP47, CFAP52, CFAP53
60. CFAP54, CFAP57, CFAP58, CFAP61, CFAP65, CFAP68, CFAP69, CFAP70, CFAP73, CFAP74, CFAP77, CFAP90, CFAP91, CFAP92, CFAP95, CFAP96, CFAP97, CFAP97D1, CFAP97D2, CFAP99, CFB, CFC1, CFC1B, CFD, CFDP1, CFH, CFHR1, CFHR2, CFHR3, CFHR4, CFHR5, CFI, CFL1, CFL2, CFLAR, CFP, CFTR, CGA, CGAS, CGB1, CGB2, CGB7, CGB8, CGGBP1, CGN, CGNL1, CGREF1, CGRRF1, CH25H, CHAC1
61. CHAC2, CHAD, CHADL, CHAF1A, CHAF1B, CHAMP1, CHAT, CHCHD1, CHCHD10, CHCHD2, CHCHD2P9, CHCHD3, CHCHD4, CHCHD5, CHCHD6, CHCHD7, CHCT1, CHD1, CHD1L, CHD2, CHD3, CHD4, CHD5, CHD6, CHD7, CHD8, CHD9, CHD9NB, CHDH, CHEK1, CHEK2, CHERP, CHFR, CHGA, CHGB, CHI3L1, CHI3L2, CHIA, CHIC1, CHIC2, CHID1, CHIT1, CHKA, CHKB, CHL1, CHLSN, CHM, CHML, CHMP1A, CHMP1B
62. CHMP2A, CHMP2B, CHMP3, CHMP4A, CHMP4B, CHMP4BP1, CHMP4C, CHMP5, CHMP6, CHMP7, CHN1, CHN2, CHODL, CHORDC1, CHP1, CHP2, CHPF, CHPF2, CHPT1, CHRAC1, CHRD, CHRDL1, CHRDL2, CHRFAM7A, CHRM1, CHRM2, CHRM3, CHRM4, CHRM5, CHRNA1, CHRNA10, CHRNA2, CHRNA3, CHRNA4, CHRNA5, CHRNA6, CHRNA7, CHRNA9, CHRNB1, CHRNB2, CHRNB3, CHRNB4, CHRND, CHRNE, CHRNG, CHST1, CHST10, CHST11, CHST12, CHST13
63. CHST14, CHST15, CHST2, CHST3, CHST4, CHST5, CHST6, CHST7, CHST8, CHST9, CHSY1, CHSY3, CHTF18, CHTF8, CHTOP, CHUK, CHURC1, CIAO1, CIAO2A, CIAO2B, CIAO3, CIAPIN1, CIART, CIB1, CIB2, CIB3, CIB4, CIBAR1, CIBAR2, CIC, CIDEA, CIDEB, CIDEC, CIITA, CILK1, CILP, CILP2, CIMAP1A, CIMAP1B, CIMAP1C, CIMAP1D, CIMAP2, CIMAP3, CIMIP1, CIMIP2A, CIMIP2B, CIMIP2C, CIMIP3, CIMIP4, CIMIP5
64. CIMIP6, CIMIP7, CINP, CIP2A, CIPC, CIR1, CIRBP, CIRBP-AS1, CIROP, CIROZ, CISD1, CISD2, CISD3, CISH, CIST1, CIT, CITED1, CITED2, CITED4, CIZ1, CKAP2, CKAP2L, CKAP4, CKAP5, CKB, CKLF, CKM, CKMT1A, CKMT2, CKS1B, CKS2, CLASP1, CLASP2, CLASRP, CLBA1, CLC, CLCA1, CLCA2, CLCA4, CLCC1, CLCF1, CLCN1, CLCN2, CLCN3, CLCN4, CLCN5, CLCN6, CLCN7, CLCNKA, CLCNKB
65. CLDN1, CLDN10, CLDN11, CLDN12, CLDN14, CLDN15, CLDN16, CLDN17, CLDN18, CLDN19, CLDN2, CLDN20, CLDN22, CLDN23, CLDN24, CLDN25, CLDN3, CLDN34, CLDN4, CLDN5, CLDN6, CLDN7, CLDN8, CLDN9, CLDND1, CLDND2, CLEC10A, CLEC11A, CLEC12A, CLEC12B, CLEC14A, CLEC16A, CLEC17A, CLEC18A, CLEC18B, CLEC18C, CLEC19A, CLEC1A, CLEC1B, CLEC20A, CLEC2A, CLEC2B, CLEC2D, CLEC2L, CLEC3A, CLEC3B, CLEC4A, CLEC4C, CLEC4D, CLEC4E
66. CLEC4F, CLEC4G, CLEC4M, CLEC5A, CLEC6A, CLEC7A, CLEC9A, CLECL1P, CLGN, CLHC1, CLIC1, CLIC2, CLIC3, CLIC4, CLIC5, CLIC6, CLINT1, CLIP1, CLIP2, CLIP3, CLIP4, CLK1, CLK2, CLK3, CLK4, CLLU1, CLLU1-AS1, CLMN, CLMP, CLN3, CLN5, CLN6, CLN8, CLNK, CLNS1A, CLOCK, CLP1, CLPB, CLPP, CLPS, CLPSL1, CLPSL2, CLPTM1, CLPTM1L, CLPX, CLRN1, CLRN2, CLRN3, CLSPN, CLSTN1
67. CLSTN2, CLSTN3, CLTA, CLTB, CLTC, CLTCL1, CLTRN, CLU, CLUAP1, CLUH, CLUHP3, CLUL1, CLVS1, CLVS2, CLXN, CLYBL, CMA1, CMAHP, CMAS, CMBL, CMC1, CMC2, CMC4, CMIP, CMKLR1, CMKLR2, CMPK1, CMPK2, CMSS1, CMTM1, CMTM2, CMTM3, CMTM4, CMTM5, CMTM6, CMTM7, CMTM8, CMTR1, CMTR2, CMYA5, CNBD1, CNBD2, CNBP, CNDP1, CNDP2, CNEP1R1, CNFN, CNGA1, CNGA2, CNGA3
68. CNGA4, CNGB1, CNGB3, CNIH1, CNIH2, CNIH3, CNIH4, CNK3/IPCEF1, CNKSR1, CNKSR2, CNKSR3, CNMD, CNN1, CNN2, CNN3, CNNM1, CNNM2, CNNM3, CNNM4, CNOT1, CNOT10, CNOT11, CNOT2, CNOT3, CNOT4, CNOT6, CNOT6L, CNOT7, CNOT8, CNOT9, CNP, CNPPD1, CNPY1, CNPY2, CNPY3, CNPY4, CNR1, CNR2, CNRIP1, CNST, CNTD1, CNTF, CNTFR, CNTLN, CNTN1, CNTN2, CNTN3, CNTN4, CNTN5, CNTN6

Category: Reference proteome (part 1 of 6)